# PDK1 (pyruvate dehydrogenase kinase 1)

Organism: Homo sapiens
Source: OmniPath curated transcription factor targets

Targets, with the resources that list them (1):
- SETD2 (SET domain containing 2, histone lysine methyltransferase): KEGG
